Reaction: cefotiam (MNXM45986) + H2O (WATER) = Substituted beta-amino acid (MNXM740674)
Not balanced or not checked.

The same reaction in each source database:
- SABIO-RK: H2O + Cefotiam = Substituted beta-amino acid

Names: beta-lactamase
EC numbers: 3.5.2.6 (beta-lactamase)
Source identifiers: SABIO-RK 9942
MetaNetX MNXR134132
